MNXR120001: reaction in the MetaNetX namespace

Reaction: O-[3-nitro-5-(oxidonitroso)-4-oxocyclohex-2-en-1-ylidenenitroso]oxidanidolate (MNXM1101967) + an oxidized factor 420 (MNXM737667) = picric acid (MNXM129686) + a reduced factor 420 (MNXM5291)
Not balanced or not checked.
Compounds:
- O-[3-nitro-5-(oxidonitroso)-4-oxocyclohex-2-en-1-ylidenenitroso]oxidanidolate (MNXM1101967; metacycM:CPD-17567), C6H3N3O7, charge -2, SMILES O=C1C([N+](=O)[O-])=CC(=[N+]([O-])[O-])CC1=[N+]([O-])[O-]
- an oxidized factor 420 (MNXM737667; metacycM:Oxidized-Factor-F420), C19H20N3O11P*, charge -1, SMILES [*]C(=O)[C@H](C)OP(=O)([O-])OC[C@@H](O)[C@@H](O)[C@@H](O)CN1C2=CC(O)=CC=C2C=C2C(=O)NC(=O)N=C21
- picric acid (MNXM129686; chebi:46149), C6H3N3O7, charge 0, SMILES O=[N+]([O-])C1=CC([N+](=O)[O-])=C(O)C([N+](=O)[O-])=C1
- a reduced factor 420 (MNXM5291; metacycM:Reduced-Factor-F420), C19H22N3O11P*, charge -1, SMILES [*]C(=O)[C@H](C)OP(=O)([O-])OC[C@@H](O)[C@@H](O)[C@@H](O)CN1C2=CC(O)=CC=C2CC2=C1NC(=O)NC2=O
EC numbers: 1.3.98.M5

The same reaction in each source database:
- MetaCyc RXN-16305: O-[3-nitro-5-(oxidonitroso)-4-oxocyclohex-2-en-1-ylidenenitroso]oxidanidolate + an oxidized factor 420 + H+ <= 2,4,6-trinitrophenol + a reduced factor 420
